microRNA: hsa-miR-520g-3p
Species: Homo sapiens
Database: miRTarBase
Content: experimentally tested microRNA to target interactions; genes are those of the organism named

Repressed targets with strong evidence (5):
- DAPK2 (death associated protein kinase 2): Luciferase reporter assay; PMID 27049921
- MMP2 (matrix metallopeptidase 2): In situ hybridization, Luciferase reporter assay, qRT-PCR, Western blot; PMID 28292471
- SMAD7 (SMAD family member 7): Immunohistochemistry, Luciferase reporter assay, qRT-PCR, Western blot (site AAUAAAGAAAAGAUG--CACUUUGC, AAUAAAGAAAAGAUG--GAGUAUCC); PMID 25436421
- TCEAL1 (transcription elongation factor A like 1): Luciferase reporter assay; PMID 25616665
- VEGFA (vascular endothelial growth factor A): ELISA, Luciferase reporter assay (site AGACTCTGCGCAGAGCACTTTGG); PMID 18320040

Weak evidence from HITS-CLIP, PMID 19536157 (13):
HAUS2, PCYT1A, B4GALNT3, CHCHD3, RHOH, CDIPT, FAHD1, MAPKAPK5, ACOX1, DHCR24, ZNF454, RFXAP, ZBED1

Weak evidence from HITS-CLIP, PMID 21572407 (1):
ARHGAP42

Weak evidence from HITS-CLIP, PMID 22927820 (6):
SLC35F6, CCDC30, MTMR9, HAS2, ENTPD4, STAC2

Weak evidence from HITS-CLIP, PMID 23313552 (132):
DDI2 ZNF347 CCDC198 PRXL2A GTF2IRD2B ZNF7 NSUN4 SLC25A33 RFK ABHD18 PDE4C FOXRED2 GPR137B NUGGC H2BC11 ZMAT3 RNF34 RBM41 CXorf38 MYLK3 SLC1A5 FKBP14 LY6G5B CAPZA2 HS3ST1
METTL8 SGTB ZYG11A TMEM127 JARID2 KCND3 BCAS4 DCTN5 DNAJB13 RNF115 LINC00598 USP15 NUDT3 UBE2V2 F2RL1 LRRD1 SEMA4D HOOK3 TLR7 UBOX5 TIMM10 OCIAD1 CFAP68 VPS53 ABCG8
ZBTB25 LDHD ISCA2 CCL5 CCDC125 SF3B3 XTBD1 RABGAP1L BKGD ORAI2 MICA DNAJB4 GEMIN8 SYNPO2L GK5 BHMT2 CTNNB1 CEP104 FAAP24 ASB16 DRAXIN SPRING1 SLC35F5 TSPAN6 GTF2IRD2
METTL21A VBP1 CD28 GDF5-AS1 ESR2 PARD3 IRAK4 SLC7A11 GNB5 ZNF578 KLF10 LRIF1 ACOT9 HIPK3 FOLR1 NOL9 MKI67 PTGIS ZNF446 RNF19B RTN2 ZNF665 TENT4B EFCAB14 NFATC2IP
RPL14 WWC1 LGSN C1orf50 STX4 QRFPR ATP1B3 KCNK6 MSH3 CPT1A C14orf119 GTF2H3 DNAL1 GPRIN3 MCFD2 ZNF426 RPL37A TRAF3IP2 MAN2B2 MTRFR MYO1F CRISPLD2 TNIP3 PDHB SLC6A4
ANKS4B SANBR TMOD3 SUGP1 SH3BP5 EIF2B2 ZNF174

Weak evidence from HITS-CLIP, PMID 23706177 (2):
ZNF785, N4BP2L2

Weak evidence from HITS-CLIP, PMID 23824327 (54):
- APOH (apolipoprotein H)
- BNC2 (basonuclin zinc finger protein 2)
- C15orf40 (chromosome 15 open reading frame 40)
- C1orf210 (chromosome 1 open reading frame 210)
- CARHSP1 (calcium regulated heat stable protein 1)
- CBX5 (chromobox 5)
- CEP68 (centrosomal protein 68)
- CHRM3 (cholinergic receptor muscarinic 3)
- COQ7 (coenzyme Q7, hydroxylase)
- CUBN (cubilin)
- CYB5A (cytochrome b5 type A)
- DEGS1 (delta 4-desaturase, sphingolipid 1)
- DTX3L (deltex E3 ubiquitin ligase 3L)
- GATAD1 (GATA zinc finger domain containing 1)
- GRK3 (G protein-coupled receptor kinase 3)
- GTF2H2C (GTF2H2 family member C)
- H2BC8 (H2B clustered histone 8)
- HIP1 (huntingtin interacting protein 1)
- ICA1L (islet cell autoantigen 1 like)
- KCNK10 (potassium two pore domain channel subfamily K member 10)
- LACTB (lactamase beta)
- LEPROTL1 (leptin receptor overlapping transcript like 1)
- LSM3 (LSM3 homolog, U6 small nuclear RNA and mRNA degradation associated)
- MELK (maternal embryonic leucine zipper kinase)
- MFSD11 (major facilitator superfamily domain containing 11)
- MFSD2A (MFSD2 lysolipid transporter A, lysophospholipid)
- MRPL44 (mitochondrial ribosomal protein L44)
- NPHS1 (NPHS1 adhesion molecule, nephrin)
- P2RX7 (purinergic receptor P2X 7)
- PIK3C2A (phosphatidylinositol-4-phosphate 3-kinase catalytic subunit type 2 alpha)
- PIK3C2B (phosphatidylinositol-4-phosphate 3-kinase catalytic subunit type 2 beta)
- PKP1 (plakophilin 1)
- PLEKHH1 (pleckstrin homology, MyTH4 and FERM domain containing H1)
- PNPLA3 (patatin like domain 3, 1-acylglycerol-3-phosphate O-acyltransferase)
- PNRC1 (proline rich nuclear receptor coactivator 1)
- POLM (DNA polymerase mu)
- POLR3F (RNA polymerase III subunit F)
- PPP1R3G (protein phosphatase 1 regulatory subunit 3G)
- QSOX2 (quiescin sulfhydryl oxidase 2)
- RANBP2 (RAN binding protein 2)
- RANGAP1 (Ran GTPase activating protein 1)
- RRP36 (ribosomal RNA processing 36)
- SKI (SKI proto-oncogene)
- SMIM17 (small integral membrane protein 17)
- SNX2 (sorting nexin 2)
- SPIB (Spi-B transcription factor)
- SPTY2D1 (SPT2 chromatin protein domain containing 1)
- SRCAP (Snf2 related CREBBP activator protein)
- SYT17 (synaptotagmin 17)
- TIMM50 (translocase of inner mitochondrial membrane 50)
- TRIB1 (tribbles pseudokinase 1)
- TTC4 (tetratricopeptide repeat domain 4)
- WDR53 (WD repeat domain 53)
- ZNF554 (zinc finger protein 554)

Weak evidence from HITS-CLIP, PMID 24906430 (3):
FEM1A MYH9 PIWIL2

Weak evidence from HITS-CLIP, PMID 27418678 (10):
- C17orf75 (chromosome 17 open reading frame 75)
- DCPH1 (damage control phosphatase 1)
- DNAAF10 (dynein axonemal assembly factor 10)
- FAM241A (family with sequence similarity 241 member A)
- LRRC58 (leucine rich repeat containing 58)
- MPPE1 (metallophosphoesterase 1)
- OLAH (oleoyl-ACP hydrolase)
- SP2 (Sp2 transcription factor)
- ZNF257 (zinc finger protein 257)
- ZNF786 (zinc finger protein 786)

Weak evidence from HITS-CLIP, PMID 28735896 (1):
CPE

Weak evidence from PAR-CLIP, PMID 20371350 (18):
AGMAT, ANP32E, ATF7IP, CAV1, CBX3, CDT1, CELSR3, CSTF2, DCAF8, DMD, FXR1, FZD5, LBR, LCOR, NUFIP2, PRRG4, RACGAP1, TMPO

Weak evidence from PAR-CLIP, PMID 21572407 (34):
- AKR7A2 (aldo-keto reductase family 7 member A2)
- CAVIN1 (caveolae associated protein 1)
- CFL2 (cofilin 2)
- CHERP (calcium homeostasis endoplasmic reticulum protein)
- CXCL10 (C-X-C motif chemokine ligand 10)
- DIS3L (DIS3 like exosome 3'-5' exoribonuclease)
- EIF2S1 (eukaryotic translation initiation factor 2 subunit alpha)
- EIF3H (eukaryotic translation initiation factor 3 subunit H)
- ELAVL2 (ELAV like RNA binding protein 2)
- FAM89A (family with sequence similarity 89 member A)
- FICD (FIC domain protein adenylyltransferase)
- FOXK1 (forkhead box K1)
- FOXO1 (forkhead box O1)
- HSPA4L (heat shock protein family A (Hsp70) member 4 like)
- KCNA7 (potassium voltage-gated channel subfamily A member 7)
- KLHL15 (kelch like family member 15)
- MASTL (microtubule associated serine/threonine kinase like)
- MED16 (mediator complex subunit 16)
- MOSMO (modulator of smoothened)
- MSMO1 (methylsterol monooxygenase 1)
- PABPC1 (poly(A) binding protein cytoplasmic 1)
- PEX2 (peroxisomal biogenesis factor 2)
- POLR3A (RNA polymerase III subunit A)
- PRICKLE2 (prickle planar cell polarity protein 2)
- PRUNE2 (prune homolog 2 with BCH domain)
- RAB39B (RAB39B, member RAS oncogene family)
- RPS15A (ribosomal protein S15a)
- SAMD8 (sterile alpha motif domain containing 8)
- SLC25A44 (solute carrier family 25 member 44)
- SOCS7 (suppressor of cytokine signaling 7)
- WASL (WASP like actin nucleation promoting factor)
- WDR13 (WD repeat domain 13)
- ZC3HAV1 (zinc finger CCCH-type containing, antiviral 1)
- ZNF514 (zinc finger protein 514)

Weak evidence from PAR-CLIP, PMID 22012620 (20):
C7orf33, DNAJB6, FBXL7, FHDC1, FNBP1L, H1-0, IKZF5, LDLR, NME6, PRR11, RRP8, SCML2, SLC12A7, TIPE1, TNRC6A, TXK, VLDLR, YOD1, ZFHX3, ZNF385A

Weak evidence from PAR-CLIP, PMID 22100165 (5):
- PRNP (prion protein (Kanno blood group))
- MAPT (microtubule associated protein tau)
- RIMKLB (ribosomal modification protein rimK like family member B)
- WDR77 (WD repeat domain 77)
- TBC1D12 (TBC1 domain family member 12)

Weak evidence from PAR-CLIP, PMID 22291592 (6):
- ABHD17B (abhydrolase domain containing 17B, depalmitoylase)
- MORC1 (MORC family CW-type zinc finger 1)
- OXGR1 (oxoglutarate receptor 1)
- RGS17 (regulator of G protein signaling 17)
- TENT5A (terminal nucleotidyltransferase 5A)
- TRIM31 (tripartite motif containing 31)

Weak evidence from PAR-CLIP, PMID 23446348 (40):
SLC16A13, CYCS, NKD1, INTU, MED18, HYPK, MIXL1, HMGB1, PRIM1, TNRC6B, GPR155, BCL2L2, DNAJC10, CNKSR3, SPRED1, WSB1, EFCAB11, MSANTD4, ZNF682, KLHL27, SERF2, NEK8, NPM3, KIF1C, FXYD5,
COX19, WEE1, CREB1, SH3BP4, GPR157, RESF1, SIGLEC11, SLC28A1, QSOX1, CEP72, BMP8B, CRLF3, ABHD15, ELK4, TMEM134

Weak evidence from PAR-CLIP, PMID 23592263 (17):
- G2E3 (G2/M-phase specific E3 ubiquitin protein ligase)
- FOXQ1 (forkhead box Q1)
- CCDC77 (coiled-coil domain containing 77)
- CRYZ (crystallin zeta)
- B2M (beta-2-microglobulin)
- PPP2R5E (protein phosphatase 2 regulatory subunit B'epsilon)
- KLHL11 (kelch like family member 11)
- HMGB3 (high mobility group box 3)
- XRCC6 (X-ray repair cross complementing 6)
- ZBTB5 (zinc finger and BTB domain containing 5)
- PSMA1 (proteasome 20S subunit alpha 1)
- NSD2 (nuclear receptor binding SET domain protein 2)
- ACTB (actin beta)
- NEDD9 (neural precursor cell expressed, developmentally down-regulated 9)
- APEX1 (apurinic/apyrimidinic endodeoxyribonuclease 1)
- LPAR2 (lysophosphatidic acid receptor 2)
- AKT3 (AKT serine/threonine kinase 3)

Weak evidence from PAR-CLIP, PMID 23708386 (1):
MUC20

Weak evidence from PAR-CLIP, PMID 24398324 (5):
- PABPC3 (poly(A) binding protein cytoplasmic 3)
- PLEKHA1 (pleckstrin homology domain containing A1)
- NRBF2 (nuclear receptor binding factor 2)
- TXNIP (thioredoxin interacting protein)
- PTPN4 (protein tyrosine phosphatase non-receptor type 4)

Weak evidence from PAR-CLIP, PMID 26701625 (7):
- DCBLD2 (discoidin, CUB and LCCL domain containing 2)
- GPATCH3 (G-patch domain containing 3)
- PLEKHM1 (pleckstrin homology and RUN domain containing M1)
- RAB3IP (RAB3A interacting protein)
- SATB2 (SATB homeobox 2)
- SREBF1 (sterol regulatory element binding transcription factor 1)
- SYNJ2BP (synaptojanin 2 binding protein)

Weak evidence from PAR-CLIP, PMID 27292025 (24):
- ARL5A (ARF like GTPase 5A)
- ATP6V0E1 (ATPase H+ transporting V0 subunit e1)
- CDKL2 (cyclin dependent kinase like 2)
- DPP9 (dipeptidyl peptidase 9)
- DSEL (dermatan sulfate epimerase like)
- DSTYK (dual serine/threonine and tyrosine protein kinase)
- GLB1L3 (galactosidase beta 1 like 3)
- HMGN2 (high mobility group nucleosomal binding domain 2)
- IRAK2 (interleukin 1 receptor associated kinase 2)
- ISY1 (ISY1 spliceosome associated protein)
- KPNA6 (karyopherin subunit alpha 6)
- LIMK1 (LIM domain kinase 1)
- LIPA (lipase A, lysosomal acid type)
- NCLN (nicalin)
- NCOA4 (nuclear receptor coactivator 4)
- PROX1 (prospero homeobox 1)
- SLC12A6 (solute carrier family 12 member 6)
- ST8SIA3 (ST8 alpha-N-acetyl-neuraminide alpha-2,8-sialyltransferase 3)
- SUGT1 (SGT1 assembly cochaperone of MIS12 kinetochore complex)
- TRIM65 (tripartite motif containing 65)
- XKR4 (XK related 4)
- ZMPSTE24 (zinc metallopeptidase STE24)
- ZNF70 (zinc finger protein 70)
- ZNF716 (zinc finger protein 716)
